Data on one enzyme class from the literature (BRENDA)

Hirabayashi, T.; Murakami, M.; Kihara, A. The role of PNPLA1 in omega-O-acylceramide synthesis and skin barrier function (2019), Biochim. Biophys. Acta, 1864, 869-879 .
Organisms: Homo sapiens
Natural substrates and products: a linoleate-containing triacyl-sn-glycerol + an ultra-long-chain omega-hydroxyceramide -> a diacyl-sn-glycerol + a linoleate-esterified acylceramide
Substrates and products: the enzyme fails to catalyze the hydrolysis of triglyceride as a lipase
Function: malfunction (PNPLA1 is the causative genes of congenital ichthyosis); metabolism (the enzyme acts as a unique transacylase that specifically transfers linoleic acid from triglyceride to omega-hydroxy fatty acid in ceramide, thus giving rise to omega-O-acylceramide); physiological function (the enzyme plays a crucial role in the biosynthesis of omega-O-acylceramide, a particular class of sphingolipids that is essential for skin barrier function)
Localisation: endoplasmic reticulum
Source tissue: keratinocyte
Variants: A59V (the mutation is associated with congenital ichthyosis); E131del (the mutation is associated with congenital ichthyosis)
Cloning: expressed in HEK-293T cells

Pichery, M.; Huchenq, A.; Sandhoff, R.; Severino-Freire, M.; Zaafouri, S.; Opalka, L.; Levade, T.; Soldan, V.; Bertrand-Michel, J.; Lhuillier, E.; Serre, G.; Maruani, A.; Mazereeuw-Hautier, J.; Jonca, N. PNPLA1 defects in patients with autosomal recessive congenital ichthyosis and KO mice sustain PNPLA1 irreplaceable function in epidermal omega-O-acylceramide synthesis and skin permeability barrier (2017), Hum. Mol. Genet., 26, 1787-1800 .
Organisms: Homo sapiens, Mus musculus
Natural substrates and products: a linoleate-containing triacyl-sn-glycerol + an ultra-long-chain omega-hydroxyceramide -> a diacyl-sn-glycerol + a linoleate-esterified acylceramide [Mus musculus, Homo sapiens]
Function: malfunction (enzyme invalidation in mice induces a lethal phenotype with major defects in the epidermal barrier) [Mus musculus]; physiological function (the enzyme has an irreplaceable function in epidermal omega-O-acylceramide synthesis and skin permeability barrier) [Mus musculus, Homo sapiens]
Source tissue: keratinocyte [Mus musculus, Homo sapiens]
Variants: A34P (the mutation is associated with autosomal recessive congenital ichthyosis) [Homo sapiens]; A34T (the mutation is associated with autosomal recessive congenital ichthyosis) [Homo sapiens]; A59V (the mutation is associated with autosomal recessive congenital ichthyosis) [Homo sapiens]; D129E (the mutation is associated with autosomal recessive congenital ichthyosis) [Homo sapiens]; D172N (the mutation is associated with autosomal recessive congenital ichthyosis) [Homo sapiens]; E131del (the mutation is associated with autosomal recessive congenital ichthyosis) [Homo sapiens]; K141E (the mutation is associated with autosomal recessive congenital ichthyosis) [Homo sapiens]; P163L (the mutation is associated with autosomal recessive congenital ichthyosis) [Homo sapiens]; P89L (the mutation is associated with autosomal recessive congenital ichthyosis) [Homo sapiens]; R274G (the mutation is associated with autosomal recessive congenital ichthyosis) [Homo sapiens]; S112Y (the mutation is associated with autosomal recessive congenital ichthyosis) [Homo sapiens]; S140P (the mutation is associated with autosomal recessive congenital ichthyosis) [Homo sapiens]; S19L (the mutation is associated with autosomal recessive congenital ichthyosis) [Homo sapiens]; T117M (the mutation is associated with autosomal recessive congenital ichthyosis) [Homo sapiens]; T125N (the mutation is associated with autosomal recessive congenital ichthyosis) [Homo sapiens]

Kien, B.; Grond, S.; Haemmerle, G.; Lass, A.; Eichmann, T.O.; Radner, F.P.W. ABHD5 stimulates PNPLA1-mediated omega-O-acylceramide biosynthesis essential for a functional skin permeability barrier (2018), J. Lipid Res., 59, 2360-2367 .
Organisms: Homo sapiens, Mus musculus
Natural substrates and products: a linoleate-containing triacyl-sn-glycerol + an ultra-long-chain omega-hydroxyceramide => a diacyl-sn-glycerol + a linoleate-esterified acylceramide [Mus musculus, Homo sapiens]
Substrates and products: ABHD5 is a coactivator of the enzyme that stimulates the esterification of omega-hydroxy ceramides with linoleic acid for omega-O-acylceramide biosynthesis [Mus musculus, Homo sapiens]
Function: metabolism (the enzyme catalyzes the final step in omega-O-acylceramide biosynthesis) [Mus musculus, Homo sapiens]
Source tissue: epidermis [Mus musculus]; keratinocyte [Homo sapiens]; white adipose tissue [Mus musculus]
Cloning: expressed in HEK-293T cells [Mus musculus, Homo sapiens]

Hirabayashi, T.; Anjo, T.; Kaneko, A.; Senoo, Y.; Shibata, A.; Takama, H.; Yokoyama, K.; Nishito, Y.; Ono, T.; Taya, C.; Muramatsu, K.; Fukami, K.; Munoz-Garcia, A.; Brash, A.R.; Ikeda, K.; Arita, M.; Akiyama, M.; Murakami, M. PNPLA1 has a crucial role in skin barrier function by directing acylceramide biosynthesis (2017), Nat. Commun., 8, 14609 .
Organisms: Mus musculus
Natural substrates and products: a linoleate-containing triacyl-sn-glycerol + an ultra-long-chain omega-hydroxyceramide -> a diacyl-sn-glycerol + a linoleate-esterified acylceramide (the enzyme is highly linoleate-selective)
Function: malfunction (mutations in in the enzyme gene cause autosomal recessive congenital ichthyosis. Enzyme-deficient mice show aberrant keratinocyte differentiation, defective acylceramide biosynthesis and impaired epidermal permeability barrier)
Source tissue: epidermis; keratinocyte

Ohno, Y.; Kamiyama, N.; Nakamichi, S.; Kihara, A. PNPLA1 is a transacylase essential for the generation of the skin barrier lipid omega-O-acylceramide (2017), Nat. Commun., 8, 14610 .
Organisms: Homo sapiens
Natural substrates and products: a linoleate-containing triacyl-sn-glycerol + an ultra-long-chain omega-hydroxyceramide -> a diacyl-sn-glycerol + a linoleate-esterified acylceramide
Substrates and products: linoleate-containing triacyl-sn-glycerol + N-omega-hydroxytriacontanoyl-D-erythro-sphingosine -> ?
Function: malfunction (the enzyme activity is impaired in ichthyosis-causative mutants); physiological function (the enzyme is essential for the generation of the skin barrier lipid omega-O-acylceramide)
Variants: A34T (the mutant shows about 20% of wild type activity); A59V (the mutant shows about 20% of wild type activity); E131X (inactive)
Cloning: expressed in HEK-293Tcells

Enzyme: EC 2.3.1.296: omega-hydroxyceramide transacylase.
Synonyms: omega-hydroxyceramide transacylase, patatin-like phospholipase domain-containing 1, patatin-like phospholipase domain-containing lipase 1, PNPLA1
MetaCyc pathways: acylceramide biosynthesis and processing
Hirabayashi 2019, Names used: patatin-like phospholipase domain-containing lipase 1; PNPLA1
Pichery 2017, Protein: PNPLA1 (Q8N8W4) [Homo sapiens]
Pichery 2017, Names used: PNPLA1 [Mus musculus, Homo sapiens]
Kien 2018, Names used: patatin-like phospholipase domain-containing 1 [Mus musculus, Homo sapiens]; PNPLA1 [Mus musculus, Homo sapiens]
Hirabayashi 2017, Names used: PNPLA1 (patatin-like phospholipase domain-containing 1, gene name)
Ohno 2017, Names used: omega-hydroxyceramide transacylase; PNPLA1